Pathway figure: Correlation networks of CLIC1, CLIC4, and CLIC5 with focal adhesion, actin cytoskeleton, and fibrotic remodeling in the TAC model
Paper: Implication of intracellular chloride channel in extracellular matrix remodeling in pressure‐overloaded mice and patients with dilated cardiomyopathy. Gaku Oguri, et al. Physiol Rep. 2026 Jan;14(1). PMC12791033, F8
Candidate Homo sapiens genes, from OCR of the figure and alias matching: ACTR3, CHRM2, ARPC5, PARVB, THBS4, ARPC4, CFL1, PAK6, VASP, ARPC2, CFL2, ILK, ACTN4, ACTR2, NRAS, ENAH, MSN, ITGB1, ACTN1, PAK3, GSK3B, CLIC1, COL4A1, CLIC4, CDC42, CLIC5, CAV3, PPP1CA, ITGA5, PFN1, RAP1B, EMP2, MYH9, VCL, ZYX, RHOA, TGFB2, COL12A1, ACTN2, COL4A2, COL4A5, NPPA, NPPB
Candidate Mus musculus genes, from OCR of the figure and alias matching: Actr3, Chrm2, Arpc5, Parvb, Thbs4, Arpc4, Cfl1, Pak6, Vasp, Arpc2, Cfl2, Ilk, Actn4, Actr2, Nras, Enah, Msn, Itgb1, Actn1, Pak3, Gsk3b, Clic1, Col4a1, Clic4, Cdc42, Clic5, Cav3, Ppp1ca, Itga5, Pfn1, Rap1b, Emp2, Myh9, Vcl, Zyx, Rhoa, Tgfb2, Col12a1, Actn2, Col4a2, Col4a5, Nppa, Nppb

Caption: Correlation networks of CLIC1, CLIC4, and CLIC5 with focal adhesion, actin cytoskeleton, and fibrotic remodeling in the TAC model. (a) Gene interaction network of CLIC1, CLIC4, and CLIC5 in the focal adhesion pathway. CLICs are central nodes associated with key adhesion‐related genes, indicating their involvement in ECM‐cell interactions and cytoskeletal stability. (b) Network of genes correlated with CLIC1, CLIC4, and CLIC5 in actin cytoskeleton regulation. These interactions highlight the role of CLICs in actin remodeling and cytoskeletal organization. (c) Interaction between collagens, actinins, and CLICs in the TAC model. CLICs are associated with ECM components, actinins, and fibrotic regulators, emphasizing their role in fibrosis and structural remodeling under mechanical stress. CLIC, chloride intracellular channel; ECM, extracellular matrix; TAC, transverse aortic constriction
